# SKAP1 (src kinase associated phosphoprotein 1)

Organism: Homo sapiens
Source: CollecTRI2
Regulator class: candidate transcription cofactor
Content: signed links from curated resources and from text mining of abstracts (ExTRI2); counts in brackets are statements of an increase or a decrease

Activated targets (3):
- CCNA2 (cyclin A2): ExTRI2; PMID 31320682
- PLK1 (polo like kinase 1): ExTRI2; PMID 31320682
- ITGAL (integrin subunit alpha L): ExTRI2 (2 up, 0 down); PMID 21669874, 28052935, 22117043

Repressed targets (3):
- APP (amyloid beta precursor protein): ExTRI2; PMID 17646386
- EPHB1 (EPH receptor B1): ExTRI2 (0 up, 2 down); PMID 18320039
- IL2 (interleukin 2): ExTRI2, GOA (2 up, 1 down); PMID 11909961, 17658605

Targets with no sign in the literature, given a positive sign by the database's default rules (2):
- RAP1A (RAP1A, member of RAS oncogene family): ExTRI2; PMID 17624948
- RASGRP1 (RAS guanyl releasing protein 1): ExTRI2; PMID 18320039
